EC 1.1.3.14: catechol oxidase (dimerizing)

Class: Oxidoreductases (EC 1.-.-.-) > Acting on the CH-OH group of donors (EC 1.1.-.-) > With oxygen as acceptor (EC 1.1.3.-)
Reaction catalysed:
- 4 catechol + 3 O2 = 2 dibenzo[1,4]dioxin-2,3-dione + 6 H2O
Rhea reactions: 4 catechol + 3 O2 = 2 dibenzo[1,4]dioxin-2,3-dione + 6 H2O (RHEA:12809)
